DIP2C-AS1 (Homo sapiens): relations recorded in Comparative Toxicogenomics Database

DIP2C-AS1 is affected by Resveratrol [PMID 23557933]; butanal [PMID 26079696]; cadmium atom [PMID 35301059]; leflunomide [PMID 28988120]; valproic acid [PMID 29154799].